Organism: Schizosaccharomyces pombe
Source: Gene Ontology annotations (PomBase)

Repressed targets (2):
- tna1 (SPAC1002.16c), nicotinic acid plasma membrane transporter: target of RNA polymerase II cis-regulatory region sequence-specific DNA binding, high-throughput direct assay, PMID 40015273; target of DNA-binding transcription repressor activity, RNA polymerase II-specific, direct assay, PMID 40015273
- SPOM_SPCC576.17C (SPCC576.17c), pyridoxamine/pyridoxine/pyridoxal transmembrane transporter: target of RNA polymerase II cis-regulatory region sequence-specific DNA binding, high-throughput direct assay, PMID 40015273; target of DNA-binding transcription repressor activity, RNA polymerase II-specific, direct assay, PMID 40015273

Targets with no stated sign (8):
- urg2 (SPAC1002.17c), uracil phosphoribosyltransferase: target of RNA polymerase II cis-regulatory region sequence-specific DNA binding, high-throughput direct assay, PMID 40015273
- urg3 (SPAC1002.18), protein urg3: target of RNA polymerase II cis-regulatory region sequence-specific DNA binding, high-throughput direct assay, PMID 40015273
- SPOM_SPAC56F8.15 (SPAC56F8.15), uncharacterized protein: target of RNA polymerase II cis-regulatory region sequence-specific DNA binding, high-throughput direct assay, PMID 40015273
- pfl2 (SPAPB15E9.01c), protein Pfl2: target of RNA polymerase II cis-regulatory region sequence-specific DNA binding, high-throughput direct assay, PMID 40015273
- SPOM_SPAPB15E9.02C (SPAPB15E9.02c), uncharacterized protein: target of RNA polymerase II cis-regulatory region sequence-specific DNA binding, high-throughput direct assay, PMID 40015273
- fhn1 (SPBC1685.13), eisosome assembly protein Fhn1: target of RNA polymerase II cis-regulatory region sequence-specific DNA binding, high-throughput direct assay, PMID 40015273
- SPOM_SPNCRNA.1263 (SPNCRNA.1263), ncRNA: target of RNA polymerase II cis-regulatory region sequence-specific DNA binding, high-throughput direct assay, PMID 40015273
- SPOM_SPNCRNA.954 (SPNCRNA.954), ncRNA: target of RNA polymerase II cis-regulatory region sequence-specific DNA binding, high-throughput direct assay, PMID 40015273

Regulon: ntu1 regulon
Regulator gene: SPBC16G5.16, regulatory protein ntu1
